Participants:
- indole [1H-indole] (inside): CHEBI:16881; formula C8H7N, charge 0; SMILES c1ccc2[nH]ccc2c1
- H(+) [hydron] (inside): CHEBI:15378; formula H, charge 1; SMILES [H+]
- indole [1H-indole] (outside): CHEBI:16881; formula C8H7N, charge 0; SMILES c1ccc2[nH]ccc2c1
- H(+) [hydron] (outside): CHEBI:15378; formula H, charge 1; SMILES [H+]
Reaction SMILES (left to right): C1=CC2=C/C=C\C=C\2N1.[H+]>>C1=CC2=C/C=C\C=C\2N1.[H+]
Status: approved, transport across a membrane, chemically balanced.

Literature: PMID:1917834

These participants make up RHEA:29227: indole(in) + H(+)(in) = indole(out) + H(+)(out)
Cross-references: EcoCyc TRANS-RXN-142; MetaCyc TRANS-RXN-142
